SynGO synapse annotation of Scn1a
GO-CAM causal activity model. Organism: Rattus norvegicus.
Rationale: Localisation of Na(v)1.1 in synaptic terminals in the retina using immunohistochemistry. 6/2/2018 Pim - Based on the known transmembrane topology of the protein, the "integral component of ... membrane" term was chosen.. Experimental description: Animals for immunohistochemical studies: Studies were per- formed using nine adult Brown Norway rats (Rattus norvegicus, Charles River Laboratories, Wilmington, MA; six weeks-six months of age)
Gene products: Scn1a

Annotated activities:
1. activity of Scn1a [confocal microscopy, immunodetection assay: PMID 18079688]
   occurs in: presynaptic membrane (part of retina) [PMID 18079688]